Pentose phosphate pathway in Escherichia coli str. K-12 substr. MG1655
Subsystem of iAF1260b, a genome-scale metabolic model of Escherichia coli str. K-12 substr. MG1655. It holds 10 reactions and 13 genes.
The model file names no subsystems; reactions are grouped by the subsystem or pathway that their identifiers have in BiGG, VMH, KEGG or MetaCyc, so a group may be only a fragment of its pathway.

1. Glucose 6-phosphate dehydrogenase (G6PDH2r), EC 1.1.1.363, 1.1.1.49
   D-Glucose 6-phosphate + NADP+ <=> 6-phospho-D-glucono-1,5-lactone + H+ + NADPH  (cytosol)
   Genes: zwf

2. 6-phosphogluconolactonase (PGL), EC 3.1.1.31
   6-phospho-D-glucono-1,5-lactone + H2O => 6-Phospho-D-gluconate + H+  (cytosol)
   Genes: pgl

3. 6-phosphogluconate dehydratase (EDD), EC 4.2.1.12
   6-Phospho-D-gluconate => 2-Dehydro-3-deoxy-D-gluconate 6-phosphate + H2O  (cytosol)
   Genes: edd

4. 2-dehydro-3-deoxy-phosphogluconate aldolase (EDA), EC 4.1.2.14, 4.1.2.55
   2-Dehydro-3-deoxy-D-gluconate 6-phosphate => Glyceraldehyde 3-phosphate + Pyruvate  (cytosol)
   Genes: eda

5. Transaldolase (TALA), EC 2.2.1.2
   Glyceraldehyde 3-phosphate + Sedoheptulose 7-phosphate <=> D-Erythrose 4-phosphate + D-Fructose 6-phosphate  (cytosol)
   Genes: talA or talB

6. Transketolase (TKT2), EC 2.2.1.1
   D-Erythrose 4-phosphate + D-Xylulose 5-phosphate <=> D-Fructose 6-phosphate + Glyceraldehyde 3-phosphate  (cytosol)
   Genes: tktA or tktB

7. Transketolase (TKT1), EC 2.2.1.1
   Alpha-D-Ribose 5-phosphate + D-Xylulose 5-phosphate <=> Glyceraldehyde 3-phosphate + Sedoheptulose 7-phosphate  (cytosol)
   Genes: tktA or tktB

8. Phosphogluconate dehydrogenase (GND), EC 1.1.1.44, 1.1.1.351
   6-Phospho-D-gluconate + NADP+ => CO2 + NADPH + D-Ribulose 5-phosphate  (cytosol)
   Genes: gnd

9. Ribulose 5-phosphate 3-epimerase (RPE), EC 5.1.3.1
   D-Ribulose 5-phosphate <=> D-Xylulose 5-phosphate  (cytosol)
   Genes: rpe or sgcE

10. Ribose-5-phosphate isomerase (RPI), EC 5.3.1.6
   Alpha-D-Ribose 5-phosphate <=> D-Ribulose 5-phosphate  (cytosol)
   Genes: rpiA or rpiB